KDTA, 3-deoxy-D-manno-octulosonic-acid transferase (Arabidopsis thaliana)
============================================================

Lipid-related gene in the LIPID MAPS Proteome Database (LMP010946). Gene ID 831727. UniProt Q8VZA5.

Synonyms: F17C15.190; F17C15_190; KDO transferase A; KDTA
EC Number: 2.4.99.12
KEGG pathways: Metabolic pathways
BioCyc pathways: KDO transfer to lipid IVA I; superpathway of (KDO)2-lipid A biosynthesis
GO function: transferase activity, transferring glycosyl groups (IEA)
GO process: Kdo2-lipid A biosynthetic process (IEA); lipid A biosynthetic process (IEA)
GO component: mitochondrion (IEA)
Domains: 3-deoxy-D-manno-octulosonic-acid transferase, N-terminal